Ligand: PCDHA11
Organism: Homo sapiens
Protein name: Protocadherin alpha-11

Receptors in cell-cell communication lists:
ITGB1 (Integrin beta-1): listed by NicheNet v2
PCDHA11 (Protocadherin alpha-11): listed by CellChatDB v2; PCDH signalling; cell-cell contact; PMID 35253643, 32694982